Paper: PMC5534343
Pathway figure: Proposed biosynthetic pathway involving oxidative rearrangement of the diazo intermediate to afford the pyridazine ring of azamerone
